Pathway: lipopolysaccharide biosynthesis
Organism: Shewanella halifaxensis (strain HAW-EB4)

Class: Bacterial outer membrane biogenesis

Member: 2-dehydro-3-deoxyphosphooctonate aldolase, gene kdsA (Shal_3206), UniProt B0TR22, EC 2.5.1.55
  D-arabinose 5-phosphate + phosphoenolpyruvate + H2O = 3-deoxy-alpha-D-manno-2-octulosonate-8-phosphate + phosphate [RHEA:14053]
  Location: Cytoplasm
  Evidence for the pathway: by sequence model
Member: 8-amino-3,8-dideoxy-manno-octulosonate cytidylyltransferase, gene kdsB (Shal_2316), UniProt B0TVJ0, EC 2.7.7.90
  8-amino-3,8-dideoxy-alpha-D-manno-octulosonate + CTP = CMP-8-amino-3,8-dideoxy-alpha-D-manno-oct-2-ulosonate + diphosphate [RHEA:49284]
  Location: Cytoplasm
  Function: Activates KDO8N (a required 8-carbon sugar) for incorporation into bacterial lipopolysaccharide in the Shewanella genus.
  Evidence for the pathway: by sequence model
